Organism: Methanococcoides burtonii (strain DSM 6242 / NBRC 107633 / OCM 468 / ACE-M)

Sub-pathway: FAD from FMN
Step 1 of 1: FAD synthase, gene ribL (Mbur_0427), UniProt Q12YR1, EC 2.7.7.2
  FMN + ATP + H(+) = FAD + diphosphate [RHEA:17237]
  Cofactors: a divalent metal cation
  Evidence for the pathway: by sequence model

Pathway: FAD biosynthesis (cofactor biosynthesis) in Methanococcoides burtonii (strain DSM 6242 / NBRC 107633 / OCM 468 / ACE-M).
